A KEGG ortholog group

[Pathways]
- Bile secretion (map04976)

[Diseases]
- Genetic obesity (H02106)

[Functional classification]
- KEGG Orthology (KO) > Brite Hierarchies > Protein families: genetic information processing > Transcription factors
- KEGG Orthology (KO) > Brite Hierarchies > Protein families: signaling and cellular processes > Nuclear receptors
- Transcription factors > Eukaryotic type > Zinc finger > Cys4 Knirps/DAX1-like
- Nuclear receptors > 0. Knirps / DAX like > 0B. DAX like receptor

This ortholog is nuclear receptor subfamily 0 group B member 2.
KEGG ortholog K08563
Symbol: NR0B2, SHP

[Genes in model organisms]
- Homo sapiens (human): NR0B2
- Mus musculus (house mouse): Nr0b2
- Rattus norvegicus (rat): Nr0b2
- Danio rerio (zebrafish): nr0b2a

[References]
- Bavner A et al. Transcriptional corepression by SHP: molecular mechanisms and physiological consequences. Trends Endocrinol Metab 16:478-88 (2005) doi:10.1016/j.tem.2005.10.005
- Seol W et al. An orphan nuclear hormone receptor that lacks a DNA binding domain and heterodimerizes with other receptors. Science 272:1336-9 (1996) PMID:8650544
